# Nocamycin E
KEGG compound C22046

Properties:
* Formula: C25H31NO9
* Exact mass: 489.1999
* Mol weight: 489.5149

Reactions:
* S-Adenosyl-L-methionine + Nocamycin E <=> S-Adenosyl-L-homocysteine + Nocamycin I (R12263, EC 2.1.1.351)

Cross-references:
* PubChem: 384585106
